The Insulin Secretion-regulating Lipid Transporter TMEM24 (TMEM24) Family (TC 8.A.78)

Transporter Classification Database family. Class 8: Accessory Factors Involved in Transport; subclass 8.A: Auxiliary transport proteins. Superfamily: Synaptotagmin Domain-containing (SynapD) Superfamily. 2 transport systems.

8.A.78.1.1  Lipid binding and transfer from the ER to the PM protein, TMEM24, of 706 aas and 1 N-terminal TMS (Lees et al. 2017). This activity regulates insulin secretion.
Example: TMEM24 of Homo sapiens
Substrates: lipid
Protein: C2CD2L (O14523) - Phospholipid transfer protein C2CD2L - Homo sapiens (Human) - 1 TMS - Membrane / Single-pass membrane protein
Structures: 5TOD

8.A.78.1.2  C2 domain-containing protein 2 isoform X1, C2CD2-X1, of 707 aas and 1 N-terminal TMSs. This protein forms a complex with TMEM24 (TC# 8.A.78.1.1) and Band 4.1 (TC# 8.A.25.1.2) (Johnson et al. 2024).
Example: C2CD2-X1 of Homo sapiens
Protein: XP_054180400.1 - C2 domain-containing protein 2 isoform X1 - Homo sapiens - 1 TMS